Equation: (6S)-5-methyl-5,6,7,8-tetrahydrofolate + NAD(+) = (6R)-5,10-methylene-5,6,7,8-tetrahydrofolate + NADH + H(+)
Left side:
- (6S)-5-methyl-5,6,7,8-tetrahydrofolate [(6S)-5-methyltetrahydrofolate(2−)]: CHEBI:18608; formula C20H23N7O6, charge -2; SMILES CN1c2c(nc(N)[nH]c2=O)NC[C@@H]1CNc1ccc(C(=O)N[C@@H](CCC(=O)[O-])C(=O)[O-])cc1
- NAD(+) [NAD(1−)]: CHEBI:57540; formula C21H26N7O14P2, charge -1; SMILES NC(=O)c1ccc[n+]([C@@H]2O[C@H](COP(=O)([O-])OP(=O)([O-])OC[C@H]3O[C@@H](n4cnc5c(N)ncnc54)[C@H](O)[C@@H]3O)[C@@H](O)[C@H]2O)c1
Right side:
- (6R)-5,10-methylene-5,6,7,8-tetrahydrofolate [(6R)-5,10-methylenetetrahydrofolate(2−)]: CHEBI:15636; formula C20H21N7O6, charge -2; SMILES Nc1nc2c(c(=O)[nH]1)N1CN(c3ccc(C(=O)N[C@@H](CCC(=O)[O-])C(=O)[O-])cc3)C[C@H]1CN2
- NADH [NADH(2−)]: CHEBI:57945; formula C21H27N7O14P2, charge -2; SMILES NC(=O)C1=CN([C@@H]2O[C@H](COP(=O)([O-])OP(=O)([O-])OC[C@H]3O[C@@H](n4cnc5c(N)ncnc54)[C@H](O)[C@@H]3O)[C@@H](O)[C@H]2O)C=CC1
- H(+) [hydron]: CHEBI:15378; formula H, charge 1; SMILES [H+]
Reaction SMILES (left to right): CN1C2=C(N=C(N)NC2=O)NC[C@@H]1CNC1=CC=C(C(=O)N[C@@H](CCC(=O)[O-])C(=O)[O-])C=C1.NC(=O)C1=CC=C[N+]([C@@H]2O[C@H](COP(=O)([O-])OP(=O)([O-])OC[C@H]3O[C@@H](N4C=NC5=C4N=CN=C5N)[C@H](O)[C@@H]3O)[C@@H](O)[C@H]2O)=C1>>[H][C@]12CNC3=C(C(=O)NC(N)=N3)N1CN(C1=CC=C(C(=O)N[C@@H](CCC(=O)[O-])C(=O)[O-])C=C1)C2.NC(=O)C1=CN([C@@H]2O[C@H](COP(=O)([O-])OP(=O)([O-])OC[C@H]3O[C@@H](N4C=NC5=C4N=CN=C5N)[C@H](O)[C@@H]3O)[C@@H](O)[C@H]2O)C=CC1.[H+]
Status: approved, chemically balanced.

Enzymes curated in Swiss-Prot (19 proteins, 18 organisms):
- Arabidopsis thaliana (Mouse-ear cress): MTHFR2 (O80585; experimental; PMID:10593891); MTHFR1 (Q9SE60; experimental; PMID:10593891)
- Escherichia coli (strain K12): metF (P0AEZ1; physiological direction right-to-left; experimental; PMID:11371182, PMID:19610625, PMID:9922232, PMID:14275142)
- Schizosaccharomyces pombe (strain 972 / ATCC 24843) (Fission yeast): met9 (Q10258; experimental; PMID:12112238)
- Zea mays (Maize): (Q9SE94; experimental; PMID:10593891)
- Aquifex aeolicus (strain VF5): metF (O67422; physiological direction right-to-left; by similarity)
- Bacillus subtilis (strain 168): yitJ (O06745)
- Buchnera aphidicola subsp. Acyrthosiphon pisum (strain APS) (Acyrthosiphon pisum symbiotic bacterium): metF (P57154; physiological direction right-to-left; by similarity)
- Buchnera aphidicola subsp. Baizongia pistaciae (strain Bp): metF (Q89B13; physiological direction right-to-left; by similarity)
- Buchnera aphidicola subsp. Schizaphis graminum (strain Sg): metF (Q8KA62; physiological direction right-to-left; by similarity)
- Haemophilus influenzae (strain ATCC 51907 / DSM 11121 / KW20 / Rd): metF (P45208; physiological direction right-to-left; by similarity)
- Neisseria meningitidis serogroup B (strain ATCC BAA-335 / MC58): metF (Q9JZQ3; physiological direction right-to-left; by similarity)
- Oryza sativa subsp. japonica (Rice): Os03g0815200 (Q75HE6)
- Pectobacterium carotovorum subsp. carotovorum (Erwinia carotovora subsp. carotovora): metF (P71319; physiological direction right-to-left; by similarity)
- Saccharomyces cerevisiae (strain ATCC 204508 / S288c) (Baker's yeast): MET12 (P46151)
- Salmonella typhimurium (strain LT2 / SGSC1412 / ATCC 700720): metF (P11003; physiological direction right-to-left; by similarity)
- Shigella flexneri: metF (P0AEZ2; physiological direction right-to-left; by similarity)
- Sphingobium sp. (strain NBRC 103272 / SYK-6): metF (G2IQS8; physiological direction right-to-left; by similarity)
- Streptomyces lividans: metF (O54235; physiological direction right-to-left; by similarity)

Literature: PMID:10201405, PMID:25736335, PMID:6975779, PMID:4399897, PMID:9922232

Enzyme classification: EC 1.5.1.20, methylenetetrahydrofolate reductase [NAD(P)H]; EC 1.5.1.54, methylenetetrahydrofolate reductase (NADH)
Gene Ontology function: GO:0106312 methylenetetrahydrofolate reductase (NADH) activity
Cross-references: MetaCyc RXN-22438; KEGG R07168
Rhea entry RHEA:19821.
